Synechococcus elongatus PCC 7942: enzymatic reactions outside pathways, EC 1.3

Source: SynelCyc

Reactions:
- 15-cis-phytoene + 2 plastoquinone <=> 9,15,9'-tri-cis-ζ-carotene + 2 plastoquinol (EC 1.3.5.5; RXN-11355)
   enzyme: 15-cis phytoene desaturase, encoded by pds (SYNPCC7942_0970); Km 15-cis-phytoene 3.5 µM; located in inner membrane; evidence: experimental, PMID 8489496, 9226712
- caldariellaquinone + succinate [in] => caldariellaquinol + fumarate [in] (EC 1.3.5.1; RXN-15378)
   enzyme: succinate dehydrogenase subunit B, encoded by sdhB (SYNPCC7942_1533)
- 9-hydroxy-3,5,7,11,13,15-hexaoxohexadecanoyl-[PKS-acp] + NADP+ <=> a (1'-hydroxy-3',5'-dioxo-2'-(3''-oxobutanoyl)cyclohexyl)-3,5-dioxohexanethioate-[PKS-acp] + NADPH + H+ (EC 1.3.1; RXN1A0-6303)
   enzyme: oxidoreductase aldo/keto reductase, encoded by SYNPCC7942_1070
- phytyl diphosphate + 3 NADP+ <=> geranylgeranyl diphosphate + 3 NADPH + 3 H+ (EC 1.3.1.83; RXN-10625)
   enzyme: geranylgeranyl reductase, encoded by chlP1 (SYNPCC7942_0385), chlP2 (SYNPCC7942_0508)
- a medium-chain 2,3,4-saturated fatty acyl CoA + an oxidized electron-transfer flavoprotein + H+ <=> a medium-chain (2E)-2-enoyl-CoA + a reduced electron-transfer flavoprotein (EC 1.3.8.7; RXN-11734)
   enzyme: acyl-CoA dehydrogenase, encoded by srpJ (SYNPCC7942_B2627)
- NAD+ + a (5Z)-dodec-5-enoyl-[acp] <=> a (2E,5Z)-dodeca-3,5-dienoyl-[acp] + NADH + H+ (EC 1.3.1.9; RXN0-2145)
   enzyme: enoyl-ACP reductase (NAD[P]H), encoded by fabI (SYNPCC7942_0126); evidence: computational, PMID 15189570
- 2 S-adenosyl-L-methionine + coproporphyrinogen III <=> protoporphyrinogen IX + 2 CO2 + 2 L-methionine + 2 5'-deoxyadenosine (EC 1.3.99.22; HEMN-RXN)
   enzyme: Putative oxygen-independent coproporphyrinogen III oxidase, encoded by hemN (SYNPCC7942_2382); located in cytosol
   enzyme: Radical SAM domain protein, encoded by SYNPCC7942_1652
